ATR-CHK1 and ATM-CHK2 in the cell cycle pathway
CD138- multiple myeloma cells express high level of CHK1 which correlated to overall survival in MM patient. Dong Wu, et al. Aging (Albany NY). 2020 Nov 30;12(22):23067-23081. PMC7746343, F8

Automatic matches of the figure's words to Homo sapiens gene names (unchecked): ATM, ATR, CDC25A, CDC25B, CDC25C, CDK2, CDK1
